Sorcin (gene SRI, UniProt P30626, HMDBP08003, locus 7q21.1); also called 22 kDa protein, CP-22, V19

Organism: Homo sapiens
Location: Cytoplasm; Peripheral membrane protein; Cytoplasmic side; Sarcoplasmic reticulum membrane
General function: Involved in calcium ion binding
Specific function: Calcium-binding protein that modulates excitation- contraction coupling in the heart. Contributes to calcium homeostasis in the heart sarcoplasmic reticulum. Modulates the activity of RYR2 calcium channels

Associated metabolites
Calcium

Gene Ontology
Function: ion binding; cation binding; metal ion binding; binding; calcium ion binding

References
PMID 15489334, PMID 1286667, PMID 12804766, PMID 7873602, PMID 8561500, PMID 11714909, PMID 17699613